MNXR168337: reaction in the MetaNetX namespace

Reaction: UDP (MNXM1102128) + N-(2-hydroxy-hexanoyl)-beta-D-galactosyl-sphing-4-enine (MNXM147170) + H(+) (MNXM1) = UDP-alpha-D-galactose (MNXM1104754) + N-(2-hydroxy-hexanoyl)-sphing-4-enine (MNXM147171)
Mass and charge balanced.
Compounds:
- UDP (MNXM1102128; chebi:58223), C9H11N2O12P2, charge -3, SMILES O=C1C=CN([C@@H]2O[C@H](COP(=O)([O-])OP(=O)([O-])[O-])[C@@H](O)[C@H]2O)C(=O)N1
- N-(2-hydroxy-hexanoyl)-beta-D-galactosyl-sphing-4-enine (MNXM147170; chebi:83246), C30H57NO9, charge 0, SMILES CCCCCCCCCCCCC/C=C/[C@@H](O)[C@H](CO[C@@H]1O[C@H](CO)[C@H](O)[C@H](O)[C@H]1O)NC(=O)C(O)CCCC
- H(+) (MNXM1; mnx:PROTON), H, charge 1, SMILES [H+]
- UDP-alpha-D-galactose (MNXM1104754; chebi:66914), C15H22N2O17P2, charge -2, SMILES O=C1C=CN([C@@H]2O[C@H](COP(=O)([O-])OP(=O)([O-])O[C@H]3O[C@H](CO)[C@H](O)[C@H](O)[C@H]3O)[C@@H](O)[C@H]2O)C(=O)N1
- N-(2-hydroxy-hexanoyl)-sphing-4-enine (MNXM147171; chebi:83244), C24H47NO4, charge 0, SMILES CCCCCCCCCCCCC/C=C/[C@@H](O)[C@H](CO)NC(=O)C(O)CCCC

The same reaction in each source database:
- Rhea 43400: N-(2-hydroxy-hexanoyl)-sphing-4-enine + UDP-alpha-D-galactose = N-(2-hydroxy-hexanoyl)-beta-D-galactosyl-sphing-4-enine + UDP + H(+)
